References for The Transmembrane α-helical Peptide Phospholipid Translocation (TMP-PLT) Family (TC 2.B.7)

Kol, M.A., A. van Dalen, A.I.P.M. de Kroon, and B. de Kruijff. (2003). Translocation of phospholipids is facilitated by a subset of membrane-spanning proteins of the bacterial cytoplasmic membrane. J. Biol. Chem. 278: 24586-24593.
Kol, M.A., A.I. de Kroon, D.T. Rijkers, J.A. Killian, and B. de Kruijff. (2001). Membrane-spanning peptides induce phospholipid flop: a model for phospholipid translocation across the inner membrane of E. coli. Biochemistry 40: 10500-10506.